Metabolic pathways of the microRNAs and their target genes
Mathematical Models Including microRNA Levels of Mesenteric Adipose Tissue May Predict Postoperative Relapse in Crohn’s Disease Patients. Karine Mariane Steigleder, et al. Gastro Hep Adv. 2024;3(1):NA. PMC11307883, F3

Metabolic pathways of the microRNAs and their target genes. (A) Alanine, aspartate, and glutamate metabolism pathway with the role of microRNA 650 target genes, GFPT2 and ALDH4A1, which were downregulated in mesenteric adipose tissue (MAT) in Crohn's disease (CD). (B) Cancer-related metabolic pathway with the role of microRNA 29c target gene, E2F1, which was downregulated in mesenteric adipose tissue (MAT) in Crohn's disease (CD).

Automatic matches of the figure's words to Homo sapiens gene names (unchecked): ALDH5A1, NIT2, GLUD1, ABAT, GAD1, GFPT2, GLUL, GLS2, PPAT, ALDH4A1, CAD, CPS1, CDKN2A, CDK4, CDK6, CDKN2B, CCND1, E2F1, MAX, SKP1, SKP2, CDK2, CCNE1, RB1, CSF3R, IL6
